alpha-Linolenic acid metabolism (SABIO-RK pathway)

1. Acetyl-CoA + Leaf alcohol <-> Coenzyme A + (Z)-3-Hexen-1-ol acetate
   (Z)-3-hexen-1-ol acetyltransferase (EC 2.3.1.195): Arabidopsis thaliana CHAT (Q9SRQ2)
2. (9Z)-(13S)-12,13-Epoxyoctadeca-9,11,15-trienoate <-> (15Z)-12-Oxophyto-10,15-dienoate
3. S-Adenosyl-L-methionine + (-)-Jasmonic acid <-> S-Adenosyl-L-homocysteine + Methyl jasmonate
   jasmonate O-methyltransferase (EC 2.1.1.141): Arabidopsis thaliana JMT (Q9AR07)
4. NADP+ + 8-[(1R,2R)-3-Oxo-2-{(Z)-pent-2-enyl}cyclopentyl]octanoate <-> H+ + NADPH + (15Z)-12-Oxophyto-10,15-dienoate